# O -antigen building blocks biosynthesis (OANTIGEN-PWY)

Organism: Pseudomonas aeruginosa PAO1
Source: PAMDB

## Proteins
Glucose-6-phosphate isomerase (pgi, PA4732); dTDP-4-dehydrorhamnose reductase (rfbD, PA5162); dTDP-4-dehydrorhamnose 3,5-epimerase (rfbC, PA5164); Glucose-1-phosphate thymidylyltransferase 1 (rmlA1, PA5163); Bifunctional protein glmU (glmU, PA5552); Glucosamine--fructose-6-phosphate aminotransferase [isomerizing] (glmS, PA5549); dTDP-glucose 4,6-dehydratase 1 (rfbB, PA5161)

## Metabolites
Hydrogen ion; Water; NADPH; NADP+; coenzyme A; diphosphate; acetyl-CoA; dTDP-β-L-rhamnose; UDP-α-D-galactose; L-glutamate; TDP-Glucose; L-Glutamine; UDP-α-D-galactofuranose; dTDP-4-dehydro-β-L-rhamnose; β-D-glucose 6-phosphate; β-D-fructofuranose 6-phosphate; UDP-N-acetyl-α-D-glucosamine; D-glucosamine 1-phosphate; α-D-glucopyranose 1-phosphate; dTDP-4-dehydro-6-deoxy-α-D-glucopyranose; N-acetyl-α-D-glucosamine 1-phosphate; UTP; dTTP